Transcription factor: APC (APC regulator of Wnt signaling pathway)
Species: Homo sapiens
Database: TRRUST v2
Content: regulatory links found by sentence-based text mining and checked by hand

Activated targets (1):
- NOS2 (nitric oxide synthase 2): PMID 11935128

Repressed targets (7):
- SGK1 (serum/glucocorticoid regulated kinase 1): PMID 18487207
- PTGS2 (prostaglandin-endoperoxide synthase 2): PMID 10772828, 12566320, 11396184
- DNMT1 (DNA methyltransferase 1): PMID 12538344
- ODC1 (ornithine decarboxylase 1): PMID 12112318
- AKT1 (AKT serine/threonine kinase 1): PMID 15888491
- AMHR2 (anti-Mullerian hormone receptor type 2): PMID 12724325
- MYC (MYC proto-oncogene, bHLH transcription factor): PMID 16510874

Targets, direction not stated (4):
- BIRC5 (baculoviral IAP repeat containing 5): PMID 11751382
- KLF4 (KLF transcription factor 4): PMID 12387883
- DLG1 (discs large MAGUK scaffold protein 1): PMID 21858148
- F8 (coagulation factor VIII): PMID 12010799
